SLC6A3 (Homo sapiens): relations recorded in HumanCyc
The pairs below are inferred automatically from reactions and complexes. Any citations are for those, not for the pair itself.

SLC6A3 catalyses a step that follows the step catalysed by ATP1A1 [PMID 2430951, 2477373, 2559024, 2838329, 8798450, 8833915 and 14 more]; ATP1A2 [PMID 2430951, 2477373, 2559024, 2838329, 8798450, 8833915 and 14 more]; ATP1A3 [PMID 2430951, 2477373, 2559024, 2838329, 8798450, 8833915 and 14 more]; ATP1A4 [PMID 2430951, 2477373, 2559024, 2838329, 8798450, 8833915 and 14 more]; ATP1B1 [PMID 2430951, 2477373, 2559024, 2838329, 8798450, 8833915 and 14 more]; ATP1B2 [PMID 2430951, 2477373, 2559024, 2838329, 8798450, 8833915 and 14 more]; ATP1B3 [PMID 2430951, 2477373, 2559024, 2838329, 8798450, 8833915 and 14 more]; FXYD2 [PMID 2430951, 2477373, 2559024, 2838329, 8798450, 8918259 and 10 more]; NKAIN1; NKAIN2; NKAIN3; NKAIN4; SLC24A2 [PMID 9478004, 10484410, 10662833, 11294880, 12379639, 12719981 and 1 more]; SLC24A3 [PMID 9478004, 10484410, 10662833, 11294880, 12379639, 12719981 and 1 more]; SLC24A4; SLC24A5; SLC8A1; SLC8A2 [PMID 2484986, 12406570, 12719981].
SLC6A3 catalyses a step that precedes the step catalysed by ATP1A1 [PMID 2430951, 2477373, 2559024, 2838329, 8798450, 8833915 and 12 more]; ATP1A2 [PMID 2430951, 2477373, 2559024, 2838329, 8798450, 8833915 and 12 more]; ATP1A3 [PMID 2430951, 2477373, 2559024, 2838329, 8798450, 8833915 and 12 more]; ATP1A4 [PMID 2430951, 2477373, 2559024, 2838329, 8798450, 8833915 and 12 more]; ATP1B1 [PMID 2430951, 2477373, 2559024, 2838329, 8798450, 8833915 and 12 more]; ATP1B2 [PMID 2430951, 2477373, 2559024, 2838329, 8798450, 8833915 and 12 more]; ATP1B3 [PMID 2430951, 2477373, 2559024, 2838329, 8798450, 8833915 and 12 more]; COMT [PMID 1847521, 6693904, 7057187, 7082642, 7703232, 10581325 and 17 more]; DBH [PMID 567644, 12719981, 14416204]; FXYD2 [PMID 2430951, 2477373, 2559024, 2838329, 8798450, 8918259 and 8 more]; MAOA [PMID 6408492, 8920635, 9653080, 10889531, 11719704, 11812236 and 13 more]; MAOB [PMID 8920635, 9653080, 11719704, 12719981, 15035803, 16005927 and 12 more]; NKAIN1; NKAIN2; NKAIN3; NKAIN4; SLC24A2 [PMID 9478004, 10484410, 10662833, 11294880, 12379639, 12719981 and 1 more]; SLC24A3 [PMID 9478004, 10484410, 10662833, 11294880, 12379639, 12719981 and 1 more]; SLC24A4; SLC24A5 [PMID 10889531, 18166528, 23010199, 23364476]; SLC8A1; SLC8A2 [PMID 2484986, 12406570, 12719981]; SULT1A3 [PMID 3860259, 6139755, 6770210, 10623578, 10889531, 11181495 and 15 more].
SLC6A3 controls transport of the chemical dopaminium(1+) [PMID 10889531, 12719981]; sodium(1+) [PMID 10889531].